Glycine biosynthesis in Escherichia coli O45:K1 (strain S88 / ExPEC)

Class: Amino-acid biosynthesis

Sub-pathway: glycine from L-serine
Step 1 of 1: Serine hydroxymethyltransferase, gene glyA (ECS88_2721), UniProt B7MIN5, EC 2.1.2.1
  (6R)-5,10-methylene-5,6,7,8-tetrahydrofolate + glycine + H2O = (6S)-5,6,7,8-tetrahydrofolate + L-serine [RHEA:15481]
  Cofactors: pyridoxal 5'-phosphate
  Location: Cytoplasm
  Evidence for the pathway: by sequence model
